EIF4E2 (Homo sapiens): relations recorded in Comparative Toxicogenomics Database
This database curates links between chemicals and genes. Its gene-to-gene pairs are inferred by rule, often only because both genes are linked to the same chemical, so the cited papers may not show a direct effect.

EIF4E2 has its state changed by SLC31A1 [PMID 25594011, 25624349].
EIF4E2 is affected by 4,4'-sulfonyldiphenol [PMID 31601247]; Copper [PMID 30911355]; FR900359 [PMID 37730182]; N(alpha)-methyl-L-tryptophan [PMID 31054353]; Salinomycin [PMID 19682730]; aflatoxin B1 [PMID 30157460]; atrazine [PMID 22378314]; benzo[a]pyrene [PMID 26238291, 30157460]; bisphenol A [PMID 25047013, 25181051, 29275510, 31601247, 32028606, 33221593]; chelator [PMID 30911355]; cisplatin [PMID 25624349]; copper(II) sulfate [PMID 19549813]; cyclosporin A [PMID 25562108]; doxorubicin [PMID 29803840]; ethyl methanesulfonate [PMID 23649840]; fulvestrant [PMID 31601247]; lead(0) [PMID 19921347]; leflunomide [PMID 28988120]; methyl methanesulfonate [PMID 23649840, 26011545]; ozone [PMID 35430440]; piroxicam [PMID 21858171]; quercetin [PMID 21632981]; sodium arsenite [PMID 34032870]; sunitinib [PMID 31533062]; temozolomide [PMID 31758290].
EIF4E2 is affected by tunicamycin [PMID 22378314]; valproic acid [PMID 17292431, 23179753, 25064622, 25979313, 29154799].
EIF4E2 is in a complex with ARIH1.